A compound

[Properties]
  Formula: C14H14O3
  Exact mass: 230.0943
  Mol weight: 230.26

[Reactions]
  Umbelliferone + Dimethylallyl diphosphate <=> this compound + Diphosphate (R09000, EC 2.5.1.139)
  this compound <=> (+)-Columbianetin (R12839)

[Pathways]
  Biosynthesis of various plant secondary metabolites (map00999)
  Biosynthesis of phenylpropanoids (map01061)
  Biosynthesis of secondary metabolites (map01110)

This compound is Osthenol.
KEGG compound C18080

[Cross-references]
  CAS: 484-14-0
  PubChem: 96024297
  KNApSAcK: C00030900
  NIKKAJI: J12.528H
